Transcriptional regulatory protein LiaR (gene LIAR, UniProt O32197, HMDBP12611)

Organism: Bacillus subtilis subsp. subtilis str. 168
Specific function: Member of the two-component regulatory system LiaS/LiaR probably involved in response to a subset of cell wall-active antibiotics that interfere with the lipid II cycle in the cytoplasmic membrane (bacitracin, nisin, ramoplanin and vancomycin). Seems also involved in response to cationic antimicrobial peptides and secretion stress. LiaR regulates the transcription of the liaIHGFSR operon.
Domains: Response_reg (PF00072), GerE (PF00196)

Associated metabolites
Ramoplanin

Pathways
Two-component system (map02020)

Gene Ontology
Biological process: phosphorelay signal transduction system; regulation of transcription, DNA-dependent
Cellular component: cytoplasm
Molecular function: DNA binding

References
PMID 9639930, PMID 9384377, PMID 11717295, PMID 14651641, PMID 15273097, PMID 15856219, PMID 15870467